RGMA (RGM domain family, member A)
Signalling relations curated in SPIKE. Organism: Homo sapiens.

Interacts with: SGSM2 (IP) [PMID 16169070]; PPP1R16A (IP) [PMID 16169070]